A KEGG ortholog group

Functional classification:
* KEGG Orthology (KO) > Not Included in Pathway or Brite > Unclassified: metabolism > Enzymes with EC numbers
* Enzymes > 1. Oxidoreductases > 1.14  Acting on paired donors, with incorporation or reduction of molecular oxygen > 1.14.17  With reduced ascorbate as one donor, and incorporation of one atom of oxygen into the other donor > 1.14.17.3  this ortholog

Name of this ortholog: peptidylglycine monooxygenase
KEGG ortholog K00504
Symbol: PHM
EC: 1.14.17.3

Genes in model organisms:
* Drosophila melanogaster (fruit fly): Phm
* Caenorhabditis elegans (nematode): pghm-1

Cross-references:
* GO: 0004504

References:
* Han M et al. Drosophila uses two distinct neuropeptide amidating enzymes, dPAL1 and dPAL2. J Neurochem 90:129-41 (2004) doi:10.1111/j.1471-4159.2004.02464.x
